O-[5'-(adenylyl-(5'->3')-adenylyl)]-L-tyrosyl-[protein] (cpd43108) in ModelSEED biochemistry

Formed in:
- ATP + O-(5'-adenylyl)-L-tyrosyl-[protein] <=> PPi + O-[5'-(adenylyl-(5'->3')-adenylyl)]-L-tyrosyl-[protein] (rxn56105)
Consumed in:
- ATP + O-[5'-(adenylyl-(5'->3')-adenylyl)]-L-tyrosyl-[protein] <=> PPi + O-[5'-(adenylyl-(5'->3')-adenylyl-(5'->3')-adenylyl)]-L-tyrosyl-[protein] (rxn56106)